8-Methylthio-2-octanoic acid (cpd17414) in ModelSEED biochemistry

formula C9H15O3S, charge -1; SMILES CSCCCCCCC(=O)C(=O)[O-]; InChIKey QDZNKMGEHAHOTA-UHFFFAOYSA-M

Synonyms: 2-Oxo-8-methylthiooctanoic acid; 2-oxo-8-methylthiooctanoate; 2-oxo-8-methylthiooctanoic acid; 8-(methylsulfanyl)-2-oxooctanoate; 8-(methylthio)-2-oxooctanoate; 8-(methylthio)-2-oxooctanoic acid

KEGG C17224; MetaCyc CPDQT-29

Formed in:
- 3-(5'-Methylthio)pentylmalate => CO2 + H+ + 8-Methylthio-2-octanoic acid (rxn14122, EC 1.1.1.-)
- NAD + 3-(5'-Methylthio)pentylmalate <=> NADH + CO2 + 8-Methylthio-2-octanoic acid (rxn43253)
- H+ + 3-carboxy-8-(methylsulfanyl)-2-oxooctanoate => CO2 + 8-Methylthio-2-octanoic acid (rxn47369)
Consumed in:
- L-Amino acid + 8-Methylthio-2-octanoic acid <=> 2-Oxo acid + Tetrahomomethionine (rxn14125, EC 2.6.1.-)
- H2O + Acetyl-CoA + 8-Methylthio-2-octanoic acid <=> CoA + H+ + 2-(6'-Methylthio)hexylmalate (rxn14347, EC 2.3.3.-)
- 8-Methylthio-2-octanoic acid + Amino-Acids-20 <=> Tetrahomomethionine + 2-Oxo-carboxylates (rxn27071, EC 2.6.1.-)
- Acetyl-CoA + 8-Methylthio-2-octanoic acid => CoA + 2-(6'-Methylthio)hexylmalate (rxn31071)